Type: synthetic organic, approved drug

Targets:
1. β1-adrenoceptor [ADRB1] (agonist, partial agonist; pEC50 6.8-7.1; human; PMID 12761341, 21865315, 41485077)
2. β1-adrenoceptor [ADRB1] (agonist, partial agonist; pKi 6.6-6.7; human; PMID 15655528, 21865315, 41485077)
3. β1-adrenoceptor [ADRB1] (antagonist, partial agonist, selective; pKi 6.4-6.7; human; PMID 15655528, 21865315, 41485077)
4. β2-adrenoceptor [ADRB2] (agonist, partial agonist; pKi 5.7-6.1; human; PMID 15655528, 21865315, 41485077)
5. β2-adrenoceptor [ADRB2] (agonist, partial agonist; pEC50 6.0-6.5; human; PMID 14645666, 41485077)
6. β2-adrenoceptor [ADRB2] (antagonist, partial agonist; pKi 5.7-6.1; human; PMID 15655528, 21865315, 41485077)
7. β3-adrenoceptor [ADRB3] (agonist, partial agonist; pKi 4.4; human; PMID 15655528, 21152092)
8. β3-adrenoceptor [ADRB3] (antagonist, partial agonist; pKi 4.4; human; PMID 15655528)

Ligand: acebutolol